MNXR167741: reaction in the MetaNetX namespace

Reaction: 1,2,3-tri-(9Z-octadecenoyl)-glycerol + all-trans-retinol = all-trans-retinyl 9Z-octadecenoate + di-(9Z)-octadecenoylglycerol
Not balanced or not checked.

The same reaction in each source database:
- Rhea 39987: 1,2,3-tri-(9Z-octadecenoyl)-glycerol + all-trans-retinol = all-trans-retinyl 9Z-octadecenoate + di-(9Z)-octadecenoylglycerol
